Coumarin resistance
KEGG disease H01205
Also called: Warfarin resistance
Category: Inherited metabolic disorder

Warfarin is widely prescribed anticoagulant for the prevention of thromboembolic diseases. However, its use is made difficult by the wide interindividual variation in dose required to achieve a therapeutic effect, the narrow therapeutic range, and the risk of serious bleeding. Warfarin dose requirement is influenced by factors such as intake of vitamin K, ethnicity, age, gender, and genetic factors. Warfarin acts through interference with the recycling of vitamin K in the liver. It has been reported that mutations in VKORC1, CYP2C9, and GGCX cause warfarin resistance.

[Genes]
- VKORC1 (vitamin K epoxide reductase complex subunit 1)
- CYP2A6 (cytochrome P450 family 2 subfamily A member 6)
- CYP2C9 (cytochrome P450 family 2 subfamily C member 9)
- GGCX (gamma-glutamyl carboxylase)

[Pathways]
- Ubiquinone and other terpenoid-quinone biosynthesis (hsa00130)
- Retinol metabolism (hsa00830)
- Metabolism of xenobiotics by cytochrome P450 (hsa00980)

[Cross-references]
- MeSH: C563039
- OMIM: 122700

[References]
- Osinbowale O et al. An algorithm for managing warfarin resistance. Cleve Clin J Med 76:724-30 (2009) doi:10.3949/ccjm.76a.09062
- Wadelius M et al. Association of warfarin dose with genes involved in its action and metabolism. Hum Genet 121:23-34 (2007) doi:10.1007/s00439-006-0260-8
- Pelkonen O et al. CYP2A6: a human coumarin 7-hydroxylase. Toxicology 144:139-47 (2000) doi:10.1016/S0300-483X(99)00200-0
